Pathway figure: Diagram showing the ErGPCR-mediated nongenomic pathway response to 20E
Paper: G-protein-coupled receptor participates in 20-hydroxyecdysone signaling on the plasma membrane. Mei-Juan Cai, et al. Cell Commun Signal. 2014;12:9-9. PMC3937218, F11

Caption: Diagram showing the ErGPCR-mediated nongenomic pathway response to 20E. 20E through ErGPCR nongenomic pathway regulates the cytosolic calcium fast increase, including the release of the intracellular Ca2+, and the influx of the extracellular Ca2+ via T-type calcium channels and TRP channels. 20E also through ErGPCR regulates the rapid phosphorylation and nuclear translocation of Calponin, and through ErGPCR regulates gene transcription in the genomic pathway for metamorphosis.
